Targeting purine metabolism in ovarian cancer
Targeting purine metabolism in ovarian cancer. Jingchun Liu, et al. J Ovarian Res. 2022;15:93. PMC9375293, F6

Purinergic signaling pathway in OC. Extra- and intracellular adenosine and ATP are key agonists. Purinergic receptors are expressed in a variety of cells in OC TME. Activation or antagonism of these receptors, as well as interaction with other signaling will ultimately affect the progression and malignant features of OC

Candidate Homo sapiens genes, from OCR of the figure and alias matching: ITK, SLC22A3, ADORA2A, IL1B, BCL2, TNF, ADRA1D, EPHB2, MAPK1, MAPK3, AKT1, AKT2, AKT3, VEGFA, VEGFB, VEGFC, VEGFD, PGF, P2RY2, KCNN4, PTPRC, CASR, CXADR, PRKAR1A, SPG7, NR1I3, TRIM13, CXADRP1, ATP8A2
